Trichotomine
KEGG compound C09247

## Properties
- Formula: C30H20N4O6
- Exact mass: 532.1383
- Mol weight: 532.50

## Cross-references
- CAS: 53472-14-3
- PubChem: 11438
- KNApSAcK: C00001777
- NIKKAJI: J34.137A
